Possible Homo sapiens genes, matched automatically to the figure's text: WNT10B, SMAD6, SMAD1, SMAD2, RAC1, SMAD5, FOS, SMAD3, SMAD4, JUN, JUNB, FOSB, FOSL2, WNT9A, WNT9B, WNT10A, WNT5B, WNT16, WNT4, WNT5A, WNT1, WNT2, WNT3, MAPK3, WNT11, WNT2B, MAPK1, TGFB3, SMAD9, TGFB1, TGFB2, WNT7B, SMAD7, WNT6, WNT7A, WNT3A, WNT8B, CTHRC1, JUND, WNT8A, FOSL1

Caption: Schematic diagram of CTHRC1 function in the tumor microenvironment. (A) CTHRC1 is upregulated by promoter demethylation and TGF-β-mediated Smad signaling. (B) CTHRC1 acts in an autocrine manner to promote tumor cell migration and adhesion via the non-canonical Wnt-mediated Rac1 pathway. (C) CTHRC1 acting in a paracrine manner activates ECs through the non-canonical Wnt pathway in human ECs. Activation of the noncanonical Wnt pathway regulates Ang-2 via the ERK-AP1 signaling cascade. (D) TEMs migrate to Ang-2–expressing tumor regions. CTHRC1, collagen triple-helix repeat-containing 1; TEMs, Tie2-expressing monocytes; TGF, transforming growth factor.
Paper: CTHRC1 promotes angiogenesis by recruiting Tie2-expressing monocytes to pancreatic tumors. Jaemin Lee, et al. Exp Mol Med. 2016 Sep;48(9):e261. PMC5050301, Figure 6
Pathway figure: CTHRC1 function in the tumor microenvironment
